Dichlororibofuranosylbenzimidazole
Rattus norvegicus, Comparative Toxicogenomics Database, MeSH D004004

Interactions in context:
- Dichlororibofuranosylbenzimidazole inhibits the reaction [Benzo(a)pyrene promotes the reaction [TNF protein results in increased expression of CYP1B1 mRNA]] (PMID 25233930)
- Dichlororibofuranosylbenzimidazole inhibits the reaction [Benzo(a)pyrene promotes the reaction [TNF protein results in increased expression of CYP1B1 protein]] (PMID 25233930)
- Dichlororibofuranosylbenzimidazole inhibits the reaction [Glycine results in increased expression of HNRNPK mRNA] (PMID 24990929)
- Dichlororibofuranosylbenzimidazole inhibits the reaction [Oxygen deficiency results in increased phosphorylation of and results in increased activity of XDH protein] (PMID 11278616)
